Synthesis of glucosylceramide (GlcCer) and its complex glycoshingolipid metabolites
The Enigmatic Role of GBA2 in Controlling Locomotor Function. Marina A. Woeste, et al. Front Mol Neurosci. 2017;10:386. PMC5712312, F1

Synthesis of glucosylceramide (GlcCer) and its complex glycoshingolipid metabolites. In the de novo pathway, the serine palmitoyltransferase (SPT) catalyzes the synthesis step to form ceramide, which is the lipid backbone of GlcCer. Serine and palmitoyl-CoA are condensated to 3-ketosphinganine (3-KS). Subsequent reduction of 3-KS to sphinganine and acetylation by ceramide synthases (CerS) forms dihydroceramide. Desaturation catalyzed by ceramide desaturase (DES) yields ceramide, which can be glycosylated to GlcCer. After addition of galactose (Gal), GlcCer gives rise to more complex glycosphingolipids of the ganglio, globo, isoglobo, lacto, and neolacto series. To generate glycosphingolipids of the ganglio series, zero, one, two, or three N-acetylneuraminic acid residues (NeuAc) are attached (o-, a-, b-, or c-series). Galactosylation of lactosylceramide (LacCer; Gal-GlcCer) is necessary to build lipids of the globo series. For both ganglio and globo series, consecutive addition of N-acetylgalactosamine (GalNAc), Gal, and NeuAc by specific glucosyltransferases results in glycosphingolipids of different structural complexity and function. Glycosphingolipid homeostasis is highly dependent on GlcCer synthesis and its hydrolysis to ceramide and glucose, which is catalyzed by the lysosomal and non-lysosomal glucosylceramidase, GBA1 and GBA2, respectively.

Candidate Homo sapiens genes, from OCR of the figure and alias matching: NHS, DES, GBA2, GBA1, GAL
Candidate Mus musculus genes, from OCR of the figure and alias matching: Och, Spt, Nhs, Des, oh, Gba2, Gba1, Gal
